Apoptotic cleavage of cellular proteins

Organism: Homo sapiens
Source: Reactome R-HSA-111465

Apoptotic cell death is achieved by the caspase-mediated cleavage of various vital proteins. Among caspase targets are proteins such as E-cadherin, Beta-catenin, alpha fodrin, GAS2, FADK, alpha adducin, HIP-55, and desmoglein involved in cell adhesion and maintenance of the cytoskeletal architecture. Cleavage of proteins such as APC and CIAP1 can further stimulate apoptosis by produce proapoptotic proteins (reviewed in Fischer et al., 2003. See also Wee et al., 2006 and the CASVM Caspase Substrates Database: http://www.casbase.org/casvm/squery/index.html ).
References, PMID: 17254298, 17599937, 12655297

Parent pathway: Apoptotic execution phase
Contains the pathways:
- Caspase-mediated cleavage of cytoskeletal proteins
- Apoptotic cleavage of cell adhesion proteins
- Breakdown of the nuclear lamina

Steps, following the curated links (steps without a link are placed after those that make their inputs):

(1) Caspase-7 translocates to the nucleus
Caspase-7 [cytosol] -> active caspase-7 [nucleoplasm]
Activated caspase-7 translocates to the nucleus (Zhivotovsky et al. 1999).
Where:
  Caspase-7 = complex of 2 caspase-7 heterodimer
  caspase-7 heterodimer = complex of CASP7(24-198), CASP7(207-303)
  active caspase-7 = complex of 2 CASP7 heterodimer
  CASP7 heterodimer = complex of CASP7(24-198), CASP7(207-303)
References, PMID: 10453075
Follows, from another pathway: Cleavage of Procaspase-7 by the apoptosome (in Activation of caspases through apoptosome-mediated cleavage); Dissociation of Caspase-7 from DIABLO:XIAP:Caspase-7 (in SMAC(DIABLO)-mediated dissociation of IAP:caspase complexes)
Followed by: step 2

(2) Caspase-mediated cleavage of claspin
CLSPN -> CLSPN(1-1072) + CLSPN(1073-1339)
Compartment: nucleoplasm
Catalysed by: active caspase-7, cysteine-type endopeptidase activity (EC 3.4.22.-)
Claspin is cleaved by caspase-7 during the initiation of apoptosis following DNA damage (Clarke et al., 2005). Claspin is cleaved at a single aspartate residue into a large N-terminal fragment and a smaller C-terminal fragment that contain different functional domains. Only the large N-terminal fragment retains Chk1 binding activity. The smaller C-terminal fragment associates with DNA and inhibits the DNA-dependent phosphorylation of Chk1 associated with its activation indicating that cleavage of Claspin by caspase-7 inactivates the Chk1 signaling pathway (Clarke et al., 2005).
References, PMID: 16123041

(3) Caspase-mediated cleavage of Etk
BMX -> BMX(1-242) + BMX(243-675)
Compartment: cytosol
Catalysed by: Caspase-3, cysteine-type endopeptidase activity (EC 3.4.22.-)
Cleavage of Etk by caspase-3 stimulates its kinase activity. Overexpression of the fragment induces apoptosis (Wu et al.,2001).
Where:
  Caspase-3 = complex of 2 Caspase-3 heterodimer
  Caspase-3 heterodimer = complex of CASP3(29-175), CASP3(176-277)
References, PMID: 11278797
Follows, from another pathway: Activation of caspase-3 (in Ligand-independent caspase activation via DCC); Cleavage of Procaspase-3 by the apoptosome (in Activation of caspases through apoptosome-mediated cleavage); Dissociation of Caspase-3 from DIABLO:XIAP:Caspase-3 (in SMAC(DIABLO)-mediated dissociation of IAP:caspase complexes)

(4) Cleavage of Satb1
Satb1 -> SATB1(255-763) + SATB1(1-254)
Compartment: nucleoplasm
Catalysed by: active caspase-6, cysteine-type endopeptidase activity (EC 3.4.22.-)
Cleaved Satb1 dissociates from chromatin and may function in high molecular weight DNA fragmentation (Galande et al., 2001).
Where:
  active caspase-6 = complex of 2 caspase-6 heterodimer
  caspase-6 heterodimer = complex of CASP6(24-179), CASP6(194-293)
References, PMID: 11463840
Follows, from another pathway: Caspase-6 translocates to the nucleus (in Breakdown of the nuclear lamina)

(5) Caspase-mediated cleavage of Acinus
ACIN1 -> ACIN1(1094-1341) + ACIN1(1-1093)
Compartment: cytosol
Catalysed by: Caspase-3, cysteine-type endopeptidase activity (EC 3.4.22.-)
Acinus induces apoptotic chromatin condensation after cleavage and activation by CASP3 (Sahara et al., 1999).
References, PMID: 10490026
Follows, from another pathway: Activation of caspase-3 (in Ligand-independent caspase activation via DCC); Cleavage of Procaspase-3 by the apoptosome (in Activation of caspases through apoptosome-mediated cleavage); Dissociation of Caspase-3 from DIABLO:XIAP:Caspase-3 (in SMAC(DIABLO)-mediated dissociation of IAP:caspase complexes)

(6) Caspase mediated cleavage of APC
APC -> APC(778-2843) + APC(1-777)
Compartment: cytosol
Catalysed by: Caspase-3, cysteine-type endopeptidase activity (EC 3.4.22.-)
Cleavage of APC by caspase 3 and release of the amino-terminal fragment (1-760) are required for the APC mediated acceleration of apoptosis-associated caspase activity (Qian et al., 2007).
References, PMID: 10200466, 17297457, 9973322
Follows, from another pathway: Activation of caspase-3 (in Ligand-independent caspase activation via DCC); Cleavage of Procaspase-3 by the apoptosome (in Activation of caspases through apoptosome-mediated cleavage); Dissociation of Caspase-3 from DIABLO:XIAP:Caspase-3 (in SMAC(DIABLO)-mediated dissociation of IAP:caspase complexes)

(7) Caspase-mediated cleavage of MASK
MST4 (STK26) -> MST4(306-416) (STK26) + MST4(1-305) (STK26)
Compartment: cytosol
Catalysed by: Caspase-3, cysteine-type endopeptidase activity (EC 3.4.22.-)
MASK is cleaved in vitro by caspase 3 . C-terminally truncated forms of MASK can both induce apoptosis upon overexpression in mammalian cells (Dan et al., 2002).
References, PMID: 11741893
Follows, from another pathway: Activation of caspase-3 (in Ligand-independent caspase activation via DCC); Cleavage of Procaspase-3 by the apoptosome (in Activation of caspases through apoptosome-mediated cleavage); Dissociation of Caspase-3 from DIABLO:XIAP:Caspase-3 (in SMAC(DIABLO)-mediated dissociation of IAP:caspase complexes)

(8) Caspase-mediated cleavage of FADK 1
PTK2 -> PTK2(773-1052) + PTK2(1-772)
Compartment: cytosol
Catalysed by: Caspase-7, cysteine-type endopeptidase activity (EC 3.4.22.-)
FAK is a tyrosine kinase that localizes to focal adhesions and associates temporally and spatially with integrins (see references in Fischer et al., 2003 ). FAK is cleaved by caspases including caspase-7 (Wen et al., 1997). Caspases also cleave fodrin and components of the focal adhesion complex which links cortical actin filaments and membrane proteins to the extracellular matrix. Cleavage of these proteins is thought to promote cell shrinkage and cell detachment and disrupt antiapoptotic integrin signaling (see Fischer et al., 2003).
References, PMID: 9325343, 12655297
Follows, from another pathway: Cleavage of Procaspase-7 by the apoptosome (in Activation of caspases through apoptosome-mediated cleavage); Dissociation of Caspase-7 from DIABLO:XIAP:Caspase-7 (in SMAC(DIABLO)-mediated dissociation of IAP:caspase complexes)

(9) Caspase mediated cleavage of BAP31
BCAP31(2-245) [endoplasmic reticulum membrane] -> BCAP31(165-237) [endoplasmic reticulum membrane] + BCAP31(2-164) [endoplasmic reticulum membrane] + BCAP31(238-246) [cytosol]
Catalysed by: active caspase-8 [mitochondrial outer membrane], cysteine-type endopeptidase activity (EC 3.4.22.-)
Caspase-8 mediated cleavage of BAP31 at the ER produces a pro-apoptotic p20 fragment that remains at the ER (Breckenridgeet al., 2003). Cleavage stimulates Ca2+-dependent mitochondrial fission, enhancing the release of cytochrome C (Breckenridgeet al., 2003).
Where:
  active caspase-8 = complex of 2 Caspase-8 dimer
  Caspase-8 dimer = complex of CASP8(217-374), CASP8(385-479)
References, PMID: 12668660
Follows, from another pathway: Translocation of active caspase-8 to the mitochondrial membrane (in Apoptotic execution phase)
Leads on, in another pathway, to: Mitochondrial recruitment of Drp1 (in Apoptotic execution phase)

(10) Caspase-mediated cleavage of MST3
STK24 -> STK24(1-325) + STK24(326-443)
Compartment: cytosol
Catalysed by: Caspase-3, Caspase-7, cysteine-type endopeptidase activity (EC 3.4.22.-)
Caspase-mediated cleavage of Mst3 activates its intrinsic kinase activity. Proteolytic removal of the COOH-terminal domain promotes nuclear translocation of its kinase domain. Ectopic expression of COOH-terminal truncated Mst3 results in DNA fragmentation and morphological changes characteristic of apoptosis (Huang et al., 2002). Both CASP3 and CASP7 can cleave MST3, and phosphorylation of MST3 may promote facilitate caspase-mediated cleavage (Turowec et al. 2014).
Where:
  Caspase-3, Caspase-7 = any of Caspase-3, Caspase-7
References, PMID: 12107159, 24556848
Leads on, in another pathway, to: Nuclear translocation of catalytic domain of Mst3 (in Apoptotic execution phase)

(11) Caspase-mediated cleavage of PKC theta
PRKCQ -> PRKCQ(1-354) + PRKCQ(355-706)
Compartment: cytosol
Catalysed by: Caspase-3, cysteine-type endopeptidase activity (EC 3.4.22.-)
Cleavage of PKCtheta by Caspase-3 induces nuclear fragmentation and lethality (Datta et al., 1997)
References, PMID: 9431985, 9252332
Follows, from another pathway: Activation of caspase-3 (in Ligand-independent caspase activation via DCC); Cleavage of Procaspase-3 by the apoptosome (in Activation of caspases through apoptosome-mediated cleavage); Dissociation of Caspase-3 from DIABLO:XIAP:Caspase-3 (in SMAC(DIABLO)-mediated dissociation of IAP:caspase complexes)

(12) Caspase 3-mediated cleavage of PKC delta
PRKCD -> PRKCD(1-329) + PRKCD(330-676)
Compartment: cytosol
Catalysed by: Caspase-3, cysteine-type endopeptidase activity (EC 3.4.22.-)
Caspase mediated cleavage produces a constitutively active kinase that induces apoptosis (Ghayur et al.,1996).
References, PMID: 8976194
Follows, from another pathway: Activation of caspase-3 (in Ligand-independent caspase activation via DCC); Cleavage of Procaspase-3 by the apoptosome (in Activation of caspases through apoptosome-mediated cleavage); Dissociation of Caspase-3 from DIABLO:XIAP:Caspase-3 (in SMAC(DIABLO)-mediated dissociation of IAP:caspase complexes)

(13) Caspase mediated cleavage of C-IAP1
BIRC2 -> BIRC2(1-372) + BIRC2(373-618)
Compartment: cytosol
Catalysed by: Caspase-3, cysteine-type endopeptidase activity (EC 3.4.22.-)
c-IAP1 is cleaved by caspase-3 producing a proapoptotic C-terminal fragment.
References, PMID: 11106668
Follows, from another pathway: Activation of caspase-3 (in Ligand-independent caspase activation via DCC); Cleavage of Procaspase-3 by the apoptosome (in Activation of caspases through apoptosome-mediated cleavage); Dissociation of Caspase-3 from DIABLO:XIAP:Caspase-3 (in SMAC(DIABLO)-mediated dissociation of IAP:caspase complexes)

(14) Caspase-mediated cleavage of farnesyltransferase/geranyl- geranyltransferase subunit alpha
FNTA(2-379) -> FNTA(59-379) + FNTA(1-59)
Compartment: cytosol
Catalysed by: Caspase-3, cysteine-type endopeptidase activity (EC 3.4.22.-)
Farnesyltransferase/geranyl-geranyltransferase catalyzes the transfer of a farnesyl or geranyl-geranyl moiety from farnesyl or geranyl-geranyl pyrophosphate to a cysteine at the fourth position from the C-terminus of proteins having the C-terminal sequence Cys-aliphatic-aliphatic-X. This enzyme complex consists of a heterodimer of an alpha and a beta subunit. The alpha subunit is thought to function in the formation of a stable complex with the substrate. This alpha subnit is cleaved by caspase 3. Expression of the cleavage product (60-379) induces cell death (Kim et al., 2001).
References, PMID: 11313965
Follows, from another pathway: Activation of caspase-3 (in Ligand-independent caspase activation via DCC); Cleavage of Procaspase-3 by the apoptosome (in Activation of caspases through apoptosome-mediated cleavage); Dissociation of Caspase-3 from DIABLO:XIAP:Caspase-3 (in SMAC(DIABLO)-mediated dissociation of IAP:caspase complexes)

(15) Caspase-mediated cleavage of Rock-1
Rock1 -> ROCK1(1114-1354) + ROCK1(1-1113)
Compartment: cytosol
Catalysed by: Caspase-3, cysteine-type endopeptidase activity (EC 3.4.22.-)
Caspase-3-mediated cleavage of ROCK I induces MLC phosphorylation and apoptotic membrane blebbing (Sebbagh et al., 2001). Cleavage and activation of ROCK-1 by caspase-3 plays has also been shown to play a crucial role in in cardiac myocyte apoptosis (Chang et al., 2006).
References, PMID: 16983089, 11283607
Follows, from another pathway: Activation of caspase-3 (in Ligand-independent caspase activation via DCC); Cleavage of Procaspase-3 by the apoptosome (in Activation of caspases through apoptosome-mediated cleavage); Dissociation of Caspase-3 from DIABLO:XIAP:Caspase-3 (in SMAC(DIABLO)-mediated dissociation of IAP:caspase complexes)

Members (sub-pathways included) (38): ACIN1, ADD1, APC, BCAP31, BIRC2, BMX, CASP3, CASP6, CASP7, CASP8, CDH1, CLSPN, CTNNB1, DBNL, DSG1, DSG2, DSG3, DSP, FNTA, GAS2, GSN, LMNA, LMNB1, MAPT, OCLN, PKP1, PLEC, PRKCD, PRKCQ, PTK2, ROCK1, SATB1, SPTAN1, STK24, STK26, TJP1, TJP2, VIM